Category: 12q13.13
Organism: Homo sapiens
Source: CancerGeneCensus, chr band

Members (3):
- ACVR1B, HOXC11, HOXC13